Transcription factor: MMP13 (matrix metallopeptidase 13)
Species: Homo sapiens
Database: OmniPath curated transcription factor targets

Targets, with the resources that list them (2):
- DIXDC1 (DIX domain containing 1): KEGG
- POSTN (periostin): KEGG
